Ortholog: Mardivirus deoxyribonuclease
KEGG ortholog K27480

## Functional classification
  KEGG Orthology (KO) > Not Included in Pathway or Brite > Unclassified: genetic information processing > Viral proteins
